MNXR120702: reaction in the MetaNetX namespace

Reaction: diphosphate (MNXM11) + quinoxaline-2-carboxyl adenylate (MNXM165099) = ATP (MNXM3) + Quinoxaline-2-carboxylic acid (MNXM80505)
Mass and charge balanced.
Compounds:
- diphosphate (MNXM11; chebi:33019), HO7P2, charge -3, SMILES [H]OP(=O)([O-])OP(=O)([O-])[O-]
- quinoxaline-2-carboxyl adenylate (MNXM165099; metacycM:CPD-18550), C19H17N7O8P, charge -1, SMILES NC1=NC=NC2=C1N=CN2[C@@H]1O[C@H](COP(=O)([O-])OC(=O)C2=NC3=CC=CC=C3N=C2)[C@@H](O)[C@H]1O
- ATP (MNXM3; chebi:30616), C10H12N5O13P3, charge -4, SMILES NC1=NC=NC2=C1N=CN2[C@@H]1O[C@H](COP(=O)([O-])OP(=O)([O-])OP(=O)([O-])[O-])[C@@H](O)[C@H]1O
- Quinoxaline-2-carboxylic acid (MNXM80505; keggC:C18624), C9H6N2O2, charge 0, SMILES O=C(O)C1=CN=C2C=CC=CC2=N1
EC numbers: 2.7.7

The same reaction in each source database:
- MetaCyc RXN-17160: quinoxaline-2-carboxylate + ATP + H+ => quinoxaline-2-carboxyl adenylate + diphosphate
- ModelSEED rxn44132: ATP + Quinoxaline-2-carboxylic acid = PPi + quinoxaline-2-carboxyl adenylate
